Reaction: Phosphoenolpyruvate + 8-Bromoadenosine 5'-diphosphate <-> Pyruvate + 8-Bromoadenosine 5'-triphosphate (SABIO-RK)

Oryctolagus cuniculus: pyruvate kinase (EC 2.7.1.40), PKM (P11974). Source: Nucleotide specificity of pyruvate kinase and phosphoenolpyruvate carboxykinase (PMID 1009117).
  Phosphoenolpyruvate + 8-Bromoadenosine 5'-diphosphate => 8-Bromoadenosine 5'-triphosphate + Pyruvate; tissue muscle; rate law Michaelis-Menten; pH 7.4, 25 °C; Vmax 0.0002083 mol s^-1 g^-1, concentration(Phosphoenolpyruvate) 0.0005 M, Km(8-Bromoadenosine 5'-diphosphate) 0.00118 M